A human signalling or metabolic network element (an asterisk marks a variant)

Definition:
(AURKA,AURKB) -| (MCAK+KIF18B) == EB1,EB3 == microtubule

Steps:
(1) (AURKA,AURKB) inhibits (MCAK+KIF18B) (KIF2C+KIF18B).
(2) (MCAK+KIF18B) forms a complex with EB1,EB3 (MAPRE1, MAPRE3).
(3) EB1,EB3 forms a complex with microtubule ((TUBA1A, TUBA1B, TUBA1C, TUBA3C, TUBA3D, TUBA3E, TUBA4A, TUBA8)+(TUBB, TUBB1, TUBB2A, TUBB2B, TUBB3, TUBB4A, TUBB4B, TUBB6, TUBB8)).

Genes:
- AURKA; aurora kinase A (GeneID 6790)
- AURKB; aurora kinase B (GeneID 9212)
- KIF2C; kinesin family member 2C (GeneID 11004)
- KIF18B; kinesin family member 18B (GeneID 146909)
- MAPRE1; microtubule associated protein RP/EB family member 1 (GeneID 22919)
- MAPRE3; microtubule associated protein RP/EB family member 3 (GeneID 22924)
- TUBA1A; tubulin alpha 1a (GeneID 7846)
- TUBA1B; tubulin alpha 1b (GeneID 10376)
- TUBA1C; tubulin alpha 1c (GeneID 84790)
- TUBA3C; tubulin alpha 3c (GeneID 7278)
- TUBA3D; tubulin alpha 3d (GeneID 113457)
- TUBA3E; tubulin alpha 3e (GeneID 112714)
- TUBA4A; tubulin alpha 4a (GeneID 7277)
- TUBA8; tubulin alpha 8 (GeneID 51807)
- TUBB; tubulin beta class I (GeneID 203068)
- TUBB1; tubulin beta 1 class VI (GeneID 81027)
- TUBB2A; tubulin beta 2A class IIa (GeneID 7280)
- TUBB2B; tubulin beta 2B class IIb (GeneID 347733)
- TUBB3; tubulin beta 3 class III (GeneID 10381)
- TUBB4A; tubulin beta 4A class IVa (GeneID 10382)
- TUBB4B; tubulin beta 4B class IVb (GeneID 10383)
- TUBB6; tubulin beta 6 class V (GeneID 84617)
- TUBB8; tubulin beta 8 class VIII (GeneID 347688)

This network is Microtubule depolymerization.
KEGG network element N01561, Homo sapiens
Type: 

Network maps:
- Regulation of kinetochore-microtubule interactions (nt06515)

References:
- McHugh T and Welburn JPI. Potent microtubule-depolymerizing activity of a mitotic Kif18b-MCAK-EB network.
- Stout JR et al. Kif18B interacts with EB1 and controls astral microtubule length during mitosis.
- Tanenbaum ME et al. A complex of Kif18b and MCAK promotes microtubule depolymerization and is negatively regulated by Aurora kinases.
